GUCY1B1 (Homo sapiens): relations recorded in Comparative Toxicogenomics Database
Gene-to-gene relations here were derived automatically, often by joining two papers through a shared chemical. They need not mean that one gene acts on the other.

GUCY1B1 catalyses a step that precedes the step catalysed by ABCC4 [PMID 1352257, 7601467, 7761400, 7777544, 7954658, 8838319 and 15 more].
GUCY1B1 controls consumption of GTP [PMID 22171090].
GUCY1B1 controls production of 3',5'-cyclic GMP [PMID 1356371, 7777544, 7983048, 9119368, 10037746, 19089323 and 1 more].
GUCY1B1 has its expression controlled by NOG [PMID 27188386]; TGFB1 [PMID 30165855].
GUCY1B1 has its state changed by ABCC2 [PMID 29681089]; AGT [PMID 29084084]; ATP7B [PMID 15878710, 19888908, 22171090]; BDNF [PMID 17172126]; CAV1 [PMID 18296501]; CD28 [PMID 14607919]; CPD [PMID 21688280]; CPOX [PMID 11248690]; CPS1 [PMID 14718356]; CSF1 [PMID 8193360]; CSF1R [PMID 7884313]; CSF2 [PMID 8193360]; CYP2E1 [PMID 18845238]; DDAH2 [PMID 32135237]; EDN1 [PMID 11187978]; ESR1 [PMID 18296501]; F2 [PMID 2125206, 8408661, 22171090, 22244921]; FUT2 [PMID 18776911, 22171090]; GCLM [PMID 12975258]; HLA-DRB1 [PMID 17075829]; HMOX1 [PMID 16959961, 18178725, 20888885]; IFNG [PMID 10205001, 11161985, 11520904, 11529938, 11907163, 12244038 and 10 more]; IL1A [PMID 16968468]; IL1B [PMID 7519435, 8903404, 8982730, 9312173, 9576743, 9698594 and 21 more]; IL4 [PMID 12115740].
GUCY1B1 has its state changed by IL5 [PMID 18206661]; IL6 [PMID 22171090, 24576911]; INS [PMID 16373398, 23504962, 28951307]; KNG1 [PMID 10535458, 12672649]; LEP [PMID 9312173, 10965932, 22171090]; NOS1 [PMID 7526779, 8782602, 9173876, 10206825, 10956627, 11463332 and 7 more]; NOS2 [PMID 7526779, 8782602, 8975779, 9173876, 9288130, 9706149 and 68 more]; NOS3 [PMID 7526779, 8782602, 9173876, 10956627, 11463332, 11740345 and 20 more]; NOX5 [PMID 18556569]; NQO1 [PMID 17490654]; PIK3CA [PMID 25601987]; PPARG [PMID 16527820]; PRKAA1 [PMID 20580385]; PRL [PMID 21688280]; PTGS2 [PMID 21300668]; SLC11A2 [PMID 22171090, 23764342]; SLC30A10 [PMID 22171090, 22926781, 24576911, 26628504, 28860195]; SLC39A14 [PMID 22171090, 24576911, 28860195]; SLC40A1 [PMID 22171090, 22178646]; SLC46A1 [PMID 17156779]; SLC7A7 [PMID 11544277]; SOD1 [PMID 12489993]; SOD2 [PMID 11929863, 20110409, 23964924]; SRC [PMID 16079134, 18296501, 18485089]; TF [PMID 8782865, 22171090].
GUCY1B1 has its state changed by TNF [PMID 12723939, 16492401, 16754782, 16968468, 17026986, 17157857 and 6 more]; TRPV6 [PMID 21146870, 22171090]; XDH [PMID 20888885].
GUCY1B1 is affected by 17beta-estradiol [PMID 30165855]; 2,2',4,4'-Tetrabromodiphenyl ether [PMID 31675489]; 2,3,7,8-tetrachlorodibenzodioxine [PMID 22298810]; 5-fluorouracil [PMID 19219653]; CGP 52608 [PMID 28238834]; HEME; Manganese [PMID 22171090]; N(alpha)-methyl-L-tryptophan [PMID 31054353]; NONOate(1-) [PMID 22171090]; S-(1,2-dichlorovinyl)-L-cysteine [PMID 35811015]; aldehyde [PMID 25014914]; all-trans-retinoic acid [PMID 23724009]; amiodarone [PMID 19774075]; benzo[a]pyrene [PMID 27901495]; benzo[a]pyrene diol epoxide I [PMID 20382639]; bis(2-ethylhexyl) phthalate [PMID 31163220]; bisphenol A [PMID 27685785, 29275510, 31675489]; butanal [PMID 26079696]; cadmium dichloride [PMID 12160620]; cinaciguat [PMID 15878710, 19466990, 22171090]; cyanocob(III)alamin [PMID 22171090]; dorsomorphin [PMID 27188386]; doxorubicin [PMID 29803840]; entinostat [PMID 26272509, 27188386]; formaldehyde [PMID 27664576].
GUCY1B1 is affected by gold molecular entity [PMID 34973136]; hydroquinone [PMID 31256213]; hydroxocobalamin [PMID 22171090]; lificiguat [PMID 11744065]; lipopolysaccharide [PMID 35811015]; methylmercury chloride [PMID 28001369]; nitric oxide; nitroglycerin [PMID 11331261, 11742226, 17541025]; paracetamol [PMID 26690555]; pentanal [PMID 26079696]; pesticide [PMID 28396702]; polysorbate [PMID 22171090]; potassium hexacyanoferrate(3-) [PMID 22171090]; propanal [PMID 26079696]; protoporphyrin [PMID 15878710, 22171090]; silicon dioxide [PMID 25351596]; succimer [PMID 26378955]; sunitinib [PMID 31533062]; titanium dioxide [PMID 34973136]; trichostatin A [PMID 24935251]; valproic acid [PMID 19101580, 23179753, 24383497, 24935251, 25979313, 27188386 and 1 more]; vorinostat [PMID 18769122].
GUCY1B1 is in a complex with GUCY1A1 [PMID 1683630, 2466984, 14681455, 23505436]; RORA.